Dlx4 (MGI:MGI:94904)
Organism: Mus musculus
Type: Gene Ontology causal activity model

Annotated activities:
- Dlx4 has sequence-specific DNA binding [GO_REF:0000008]